MNXR105272: Gamma-Tocopherol demand

Reaction: Gamma-Tocopherol [side 1] = Gamma-Tocopherol [side 2]
Mass and charge balanced. Transport between compartments.
Compounds:
- Gamma-Tocopherol (MNXM733036; biggM:gtocophe)

The same reaction in each source database:
- BiGG DM_yvite_c (Gamma-Tocopherol demand): Gamma-Tocopherol [model boundary] = Gamma-Tocopherol [cytosol]
- BiGG EX_yvite_e (Gamma-Tocopherol exchange): Gamma-Tocopherol [model boundary] = Gamma-Tocopherol [extracellular]
- BiGG YVITEt (Gamma-Tocopherol (Vit. E) transport): Gamma-Tocopherol [cytosol] = Gamma-Tocopherol [extracellular]
